Organism: Homo sapiens

Receptors in cell-cell communication lists:
1. FCGR1A (High affinity immunoglobulin gamma Fc receptor I): listed by Baccin 2019 (via LIANA), CellTalkDB, ConnectomeDB2025, LIANA consensus, LRdb, NicheNet v2, OmniPath ligrecextra, Ramilowski 2015, connectomeDB2020, iTALK; secreted ligand; literature supported; PMID 10421785
2. ERBB2 (Receptor tyrosine-protein kinase erbB-2): listed by CellTalkDB, LIANA consensus, NicheNet v2; PMID 10559227
3. ERBB3 (Receptor tyrosine-protein kinase erbB-3): listed by CellTalkDB, LIANA consensus, NicheNet v2; PMID 10995872
4. SDC2 (Syndecan-2): listed by ConnectomeDB2025; PMID 7524669

Ligand: HRG
Protein name: Histidine-rich glycoprotein